Reaction: GDP-D-mannose <-> GDP-L-galactose (SABIO-RK)

Arabidopsis thaliana: GDP-mannose 3,5-epimerase (EC 5.1.3.18).
  GDP-D-mannose => GDP-L-galactose; rate law Competitive inhibition; pH 7.6, 26 °C; Ki(GDP) 7e-07 M, concentration(GDP-D-mannose) 1.1e-06 to 5.5e-06 M, concentration(GDP) 0 to 4e-06 M
  GDP-D-mannose => GDP-L-galactose; rate law Competitive inhibition; pH 7.6, 26 °C; Ki(GDPglucose) 5e-06 M
  GDP-D-mannose => GDP-L-galactose; pH 7.6, 26 °C; kcat/Km(GDP-D-mannose) 9100 M^-1 s^-1, Km(GDP-D-mannose) 4.5e-06 M, Vmax 4.889e-07 mol s^-1 g^-1, kcat 0.041 s^-1
  GDP-D-mannose => GDP-L-galactose; recombinant; pH 7.6, 26 °C; kcat/Km(GDP-D-mannose) 300 M^-1 s^-1, Vmax 1.194e-07 mol s^-1 g^-1, kcat 0.01 s^-1, Km(GDP-D-mannose) 3.1e-05 M
  GDP-D-mannose => GDP-L-galactose; recombinant; pH 7.6, 26 °C; kcat/Km(GDP-D-mannose) 400 M^-1 s^-1, Km(GDP-D-mannose) 1.8e-05 M, Vmax 8.611e-08 mol s^-1 g^-1, kcat 0.007 s^-1
Arabidopsis thaliana: GDP-mannose 3,5-epimerase (EC 5.1.3.18), At5g28840 (Q93VR3). Source: GDP-mannose 3',5'-epimerase forms GDP-L-gulose, a putative intermediate for the de novo biosynthesis of vitamin C in plants (PMID 12954627).
  GDP-D-mannose => GDP-L-galactose; inhibited by GDP-L-fucose
  values for wildtype, pH 7.6, 26.0 °C: Km(GDP-D-mannose) 4.5e-06 M, kcat(GDP-D-mannose) 0.041 s^-1, kcat/Km(GDP-D-mannose) 9100 M^-1 s^-1
  values for wildtype N-terminal GST-tag, pH 7.6, 26.0 °C: Km(GDP-D-mannose) 3.1e-05 M, kcat(GDP-D-mannose) 0.01 s^-1, kcat/Km(GDP-D-mannose) 300 M^-1 s^-1
  values for wildtype N-terminal His-tag, pH 7.6, 26.0 °C: Km(GDP-D-mannose) 1.8e-05 M, kcat(GDP-D-mannose) 0.007 s^-1, kcat/Km(GDP-D-mannose) 400 M^-1 s^-1
Oryza sativa: GDP-mannose 3,5-epimerase (EC 5.1.3.18), GME-1 (A3C4S4). Source: Characterization of a GDP-D-mannose 3'',5''-epimerase from rice (PMID 16413588).
  GDP-D-mannose => GDP-L-galactose; activated by NAD+; rate law Michaelis-Menten; recombinant; pH 8, 20 °C; Km(GDP-D-mannose) 1.2e-05 M, concentration(NAD+) 2e-05 M, kcat 0.127 s^-1, kcat/Km(GDP-D-mannose) 1.06e+04 M^-1 s^-1, concentration(GDP-D-mannose) 1e-05 M
  GDP-D-mannose => GDP-L-galactose; rate law Michaelis-Menten; recombinant; pH 8, 20 °C; concentration(GDP-D-mannose) 1e-05 M, Km(GDP-D-mannose) 7.12e-06 M, kcat/Km(GDP-D-mannose) 4260 M^-1 s^-1, kcat 0.0303 s^-1